A human disease entry

Pathogens:
Dientamoeba fragilis

The disease described above: Dientamoebiasis
KEGG disease H01089
Category: Parasitic infectious disease

Dientamoeba fragilis is a trichomonad protozoan that belongs to the Parabasalia group. It is found worldwide in the gastrointestinal tract of humans and implicated as a cause of diarrhea.

Classification:
Human diseases in ICD-11 classification > 01 Certain infectious or parasitic diseases > Gastroenteritis or colitis of infectious origin > Protozoal intestinal infections > 1A3Y  Other specified protozoal intestinal infections
Genome-based classification of infectious diseases > Parasitic infections (protists) > Infections caused by Metamonada

Cross-references:
ICD-11: 1A3Y
MeSH: D004030

References:
Banik GR et al. A microscopic description and ultrastructural characterisation of Dientamoeba fragilis: An emerging cause of human enteric disease. Int J Parasitol 42:139-53 (2012) doi:10.1016/j.ijpara.2011.10.010
Stark DJ et al. Dientamoebiasis: clinical importance and recent advances. Trends Parasitol 22:92-6 (2006) doi:10.1016/j.pt.2005.12.001
Barratt JL et al. A review of Dientamoeba fragilis carriage in humans: several reasons why this organism should be considered in the diagnosis of gastrointestinal illness. Gut Microbes 2:3-12 (2011) doi:10.4161/gmic.2.1.14755
Johnson EH et al. Emerging from obscurity: biological, clinical, and diagnostic aspects of Dientamoeba fragilis. Clin Microbiol Rev 17:553-70, table of contents (2004) doi:10.1128/CMR.17.3.553-570.2004
